Relations of Homo sapiens MELK in PhosphoSitePlus, through Pathway Commons

MELK controls phosphorylation of CDC25B [PMID 11333986, 12400006, 15629715, 15908796, 16861915, 17548358 and 10 more]; EIF4B [PMID 15071500, 16083285, 16674116, 16763566, 16964243, 17081983 and 52 more]; EZH2 [PMID 31434700].
MELK has its phosphorylation controlled by STK11 [PMID 14976552, 16216881, 16628004, 29783958].